Glutathione synthesis primes monocytes metabolic and epigenetic pathway for Beta-glucan-trained immunity
PMC8669111

Candidate Homo sapiens genes, from OCR of the figure and alias matching: GCLC, EZH2, MTOR, HK2, GLS, CIT
